NAD Biosynthesis in Saccharomyces cerevisiae
Subsystem of OptFlux repository model iMH805_775, a genome-scale metabolic model of Saccharomyces cerevisiae. It holds 30 reactions.

- H2O + NAD+ <-> AMP + 2 H+ + NMN in the peroxisome. NAD diphosphatase, peroxisomal (EC 3.6.1.22), no gene assigned.
- ATP + NADH <-> ADP + H+ + NADPH in the cytoplasm. NADH kinase (EC 2.7.1.23), no gene assigned. PMID 15978040.
- ATP + NADH <-> ADP + H+ + NADPH in the mitochondrion. NADH kinase mitochondrial (EC 2.7.1.23), no gene assigned. PMID 15978040.
- ATP + NAD+ <-> ADP + H+ + NADP+ in the cytoplasm. NAD kinase (EC 2.7.1.23), no gene assigned. PMID 15978040.
- ATP + NAD+ <-> ADP + H+ + NADP+ in the mitochondrion. NAD kinase, mitochondrial (EC 2.7.1.86), no gene assigned. PMID 15978040.
- H2O + NAD+ <-> ADPribose + H+ + Nicotinamide in the cytoplasm. NAD nucleosidase, no gene assigned.
- H2O + Nicotinamide <-> Nicotinate + Ammonium in the cytoplasm. nicotinamidase (EC 3.5.1.19), no gene assigned.
- H+ + Nicotinate + 5-Phospho-alpha-D-ribose 1-diphosphate <-> Nicotinate D-ribonucleotide + Diphosphate in the cytoplasm. NAPRTase (EC 2.4.2.11), no gene assigned.
- ATP + H+ + Nicotinate D-ribonucleotide <-> Deamino-NAD+ + Diphosphate in the cytoplasm. nicotinate-nucleotide adenylyltransferase (EC 2.7.7.1), no gene assigned. PMID 15078171.
- ATP + Deamino-NAD+ + Ammonium <-> AMP + H+ + NAD+ + Diphosphate in the cytoplasm. NAD synthase (nh3) (EC 6.3.5.1), no gene assigned.
- ATP + H+ + Nicotinate D-ribonucleotide <-> Deamino-NAD+ + Diphosphate in the cytoplasm. nicotinate-nucleotide adenylyltransferase (EC 2.7.7.1), no gene assigned. PMID 15078171.
- 2 H+ + 5-Phospho-alpha-D-ribose 1-diphosphate + Quinolinate <-> CO2 + Nicotinate D-ribonucleotide + Diphosphate in the cytoplasm. nicotinate-nucleotide diphosphorylase (carboxylating) (EC 2.4.2.19), no gene assigned.
- S-Adenosyl-L-methionine + Nicotinamide <-> 1-Methylnicotinamide + S-Adenosyl-L-homocysteine in the cytoplasm. Nicotinamide N-methyltransferase (EC 2.1.1.1), no gene assigned. PMID 12736687.
- Phosphate + N-Ribosylnicotinamide <-> H+ + Nicotinamide + alpha-D-Ribose 1-phosphate in the cytoplasm. purine-nucleoside phosphorylase (EC 3.2.2.3), no gene assigned. PMID 17482543.
- H2O + NAD+ <-> ADPribose + H+ + Nicotinamide in the mitochondrion. NAD nucleosidase, mitochondrial, no gene assigned.
- H2O + Nicotinamide <-> Nicotinate + Ammonium in the mitochondrion. nicotinamidase,, mitochondrial (EC 3.5.1.19), no gene assigned.
- H+ + Nicotinate + 5-Phospho-alpha-D-ribose 1-diphosphate <-> Nicotinate D-ribonucleotide + Diphosphate in the mitochondrion. NAPRTase, mitochondrial (EC 2.4.2.11), no gene assigned.
- ATP + H+ + Nicotinate D-ribonucleotide <-> Deamino-NAD+ + Diphosphate in the mitochondrion. nicotinate-nucleotide adenylyltransferase, mitochondrial (EC 2.7.7.1), no gene assigned.
- 2 H+ + 5-Phospho-alpha-D-ribose 1-diphosphate + Quinolinate <-> CO2 + Nicotinate D-ribonucleotide + Diphosphate in the mitochondrion. nicotinate-nucleotide diphosphorylase (carboxylating), mitochondrial (EC 2.4.2.19), no gene assigned.
- H2O + NADP+ <-> NAD+ + Phosphate in the cytoplasm. NADP phosphatase, no gene assigned.
- H2O + NADP+ <-> NAD+ + Phosphate in the mitochondrion. NADP phosphatase, no gene assigned.
- ATP + Deamino-NAD+ + Ammonium <-> AMP + H+ + NAD+ + Diphosphate in the nucleus. NAD synthase (nh3), nuclear (EC 6.3.5.1), no gene assigned.
- ATP + H+ + NMN <-> NAD+ + Diphosphate in the nucleus. nicotinamide-nucleotide adenylyltransferase (EC 2.7.7.1), no gene assigned. PMID 11884393.
- Adenosine + Phosphate <-> Adenine + alpha-D-Ribose 1-phosphate in the mitochondrion. purine-nucleoside phosphorylase (Adenosine), mitochondrial (EC 2.4.2.1), no gene assigned.
- Guanosine + Phosphate <-> Guanine + alpha-D-Ribose 1-phosphate in the mitochondrion. purine-nucleoside phosphorylase (Guanosine), mitochondrial (EC 2.4.2.1), no gene assigned.
- ATP + N-Ribosylnicotinamide <-> ADP + H+ + NMN in the cytoplasm. ribosylnicotinamide kinase, no gene assigned. PMID 15137942.
- ATP + H+ + NMN <-> NAD+ + Diphosphate in the cytoplasm. nicotinamide-nucleotide adenylyltransferase (EC 2.7.7.1), no gene assigned.
- ATP + NADH <-> ADP + H+ + NADPH in the cytoplasm. NADH kinase, no gene assigned. PMID 15978040.
- ATP + NADH <-> ADP + H+ + NADPH in the mitochondrion. NADH kinase mitochondrial, no gene assigned. PMID 15978040.
- ATP + NAD+ <-> ADP + H+ + NADP+ in the cytoplasm. NAD kinase, no gene assigned. PMID 15978040.